Reaction: S-adenosyl-L-homocysteine + H(+) + 5-methylcytosine = S-adenosyl-L-methionine + cytosine
Mass and charge balanced.

The same reaction in each source database:
- BiGG: S-Adenosyl-L-homocysteine + H+ + 5-Methylcytosine = S-Adenosyl-L-methionine + Cytosine
- ModelSEED: S-Adenosyl-L-methionine + Cytosine = S-Adenosyl-homocysteine + H+ + 5-Methylcytosine

Names: Cytosine 5 methyltransferase; cytosine 5-methyltransferase; CYTOM; DNA (cytosine-5-)-methyltransferase
EC numbers: 2.1.1.37 (DNA (cytosine-5-)-methyltransferase)
Source identifiers: BiGG CYTOM, ModelSEED rxn09888
MetaNetX MNXR190872
